Pathway: tRNA modification
Organism: Shewanella baltica (strain OS195)

Class: tRNA modification

Member: tRNA-cytidine(32) 2-sulfurtransferase, gene ttcA (Sbal195_2210), UniProt A9L1D4, EC 2.8.1.-
  cytidine(32) in tRNA + S-sulfanyl-L-cysteinyl-[cysteine desulfurase] + AH2 + ATP => 2-thiocytidine(32) in tRNA + L-cysteinyl-[cysteine desulfurase] + A + AMP + diphosphate + H(+) [RHEA:57048]
  Cofactors: Mg(2+), [4Fe-4S] cluster
  Location: Cytoplasm
  Evidence for the pathway: by sequence model
